Possible Homo sapiens genes, matched automatically to the figure's text: FGF2, S100A4, MYH9

Caption: Schematic of regenerative mechanisms induced by HAps encapsulated in hybrid hydrogels. Following the implantation of HA/HAps into the body, neutrophils underwent rapid and programmed apoptosis, which facilitated the polarization of M1 macrophages towards M2 macrophages. This polarization recruited and activated fibroblasts by enhancing the expression of FGF2. Subsequently, the activation of the FGF2/FGFR signaling pathway induced the expression of S100A4, thereby modulating the calcium ion signaling pathway. This process promoted the expression of integrins and focal adhesion-related proteins such as Itg αV, Itg β1, and Vinculin. Concurrently, it upregulated the motor protein signaling pathway, leading to increased expression of MYH9. Collectively, these mechanisms enhanced cell adhesion, migration, and spreading, ultimately facilitating skin regeneration and repair
Paper: Hydroxyapatite microspheres encapsulated within hybrid hydrogel promote skin regeneration through the activation of Calcium Signaling and Motor Protein pathway. Shuo Liu, et al. Bioact Mater. 2025 Aug;50(NA). PMC12022663, F8
Pathway figure: Regenerative mechanisms induced by HAps encapsulated in hybrid hydrogels
